Type: stimulus
Organism: Homo sapiens

Targets:
[this stimulus] up-regulates DDX1 (indirect). PMID 21703541
[this stimulus] up-regulates DDX58. PMID 19052324
[this stimulus] up-regulates EIF2AK2 (indirect). PMID 31226023
[this stimulus] up-regulates IFIH1. PMID 19052324
[this stimulus] up-regulates the activity of G3BP1 by binding. PMID 30804210

Regulator: Viral_dsRNA
Identifier: SIGNOR-ST21